Text mining of the figure suggests these Homo sapiens genes: JAK3, JAK1, JAK2, STAT1

Caption: Example of Janus kinase (JAK) inhibitors blocking cytokine signalling. Many cytokines exert their biological effects via the JAK–signal transducer and activator of transcription (STAT) pathway. As JAK inhibitors block JAK enzymes from initiating this signal transduction cascade, they also interfere with cytokine signalling. A variety of JAK inhibitors currently being evaluated in clinical trials interfere with more than one JAK. However, selective JAK inhibitors are also being developed.
Paper: Protein kinase inhibitors in the treatment of inflammatory and autoimmune diseases. H Patterson, et al. Clin Exp Immunol. 2014 Apr;176(1):1-10. PMC3958149, Figure 2
Pathway figure: Example of Janus kinase (JAK) inhibitors blocking cytokine signalling
